MNXR166600: reaction in the MetaNetX namespace

Reaction: alpha-maltohexaose (MNXM1093344) + H2O (WATER) = alpha-maltopentaose (MNXM1104039) + alpha-D-glucose (MNXM1105027)
Mass and charge balanced.
Compounds:
- alpha-maltohexaose (MNXM1093344; chebi:61953), C36H62O31, charge 0, SMILES OC[C@H]1O[C@H](O[C@H]2[C@H](O)[C@@H](O)[C@@H](O[C@H]3[C@H](O)[C@@H](O)[C@@H](O[C@H]4[C@H](O)[C@@H](O)[C@@H](O[C@H]5[C@H](O)[C@@H](O)[C@@H](O[C@H]6[C@H](O)[C@@H](O)[C@@H](O)O[C@@H]6CO)O[C@@H]5CO)O[C@@H]4CO)O[C@@H]3CO)O[C@@H]2CO)[C@H](O)[C@@H](O)[C@@H]1O
- H2O (WATER; mnx:WATER), H2O, charge 0, SMILES [H]O[H]
- alpha-maltopentaose (MNXM1104039; chebi:61952), C30H52O26, charge 0, SMILES OC[C@H]1O[C@H](O[C@H]2[C@H](O)[C@@H](O)[C@@H](O[C@H]3[C@H](O)[C@@H](O)[C@@H](O[C@H]4[C@H](O)[C@@H](O)[C@@H](O[C@H]5[C@H](O)[C@@H](O)[C@@H](O)O[C@@H]5CO)O[C@@H]4CO)O[C@@H]3CO)O[C@@H]2CO)[C@H](O)[C@@H](O)[C@@H]1O
- alpha-D-glucose (MNXM1105027; chebi:17925), C6H12O6, charge 0, SMILES OC[C@H]1O[C@H](O)[C@H](O)[C@@H](O)[C@@H]1O

The same reaction in each source database:
- Rhea 29639: D-maltohexaose + H2O = D-maltopentaose + alpha-D-glucose
